# (GlcNAc)6 (Man)3
KEGG glycan G05212

Properties:
* Mass: 1723.6
* Composition: (GlcNAc)6 (Man)3

Cross-references:
* CCSD
* GlyTouCan: G07666IB
* JCGGDB: JCGG-STR011497
